Organism: Homo sapiens
Source: CollecTRI2
Regulator class: transcription cofactor
Content: signed links from curated resources and from text mining of abstracts (ExTRI2); counts in brackets are statements of an increase or a decrease

Activated targets (8):
- GLI1 (GLI family zinc finger 1): ExTRI2; PMID 26655998
- HES1 (hes family bHLH transcription factor 1): ExTRI2 (4 up, 0 down); PMID 30061220, 17143565, 12370315
- HES5 (hes family bHLH transcription factor 5): ExTRI2; PMID 17143565
- HNF4A (hepatocyte nuclear factor 4 alpha): ExTRI2; PMID 33986121
- MMP2 (matrix metallopeptidase 2): ExTRI2; PMID 26655998
- SMO (smoothened, frizzled class receptor): ExTRI2 (5 up, 0 down); PMID 27466498, 37351966, 26655998
- SNAI2 (snail family transcriptional repressor 2): ExTRI2; PMID 28512191
- TWIST1 (twist family bHLH transcription factor 1): ExTRI2; PMID 28512191

Repressed targets (1):
- CDH1 (cadherin 1): ExTRI2; PMID 28512191

Regulator: MAML3 (mastermind like transcriptional coactivator 3)
